tetrahydrofolate salvage from 5,10-methenyltetrahydrofolate

Source: MetaCyc pathway diagram

Identifier: PWY-6613

Processes:
1. a 5,10-methenyltetrahydrofolate + H2O <=> a 10-formyltetrahydrofolate + H+
   catalysed by: FolD; FchA; 5,10-methylenetetrahydrofolate dehydrogenase [multifunctional]; 5,10-methylenetetrahydrofolate dehydrogenase [multifunctional] (inhibited by 7,8-dihydrofolate monoglutamate); methenyltetrahydrofolate cyclohydrolase; C1-THF synthase; FolD (inhibited by 10-formyl-tetrahydrofolate mono-L-glutamate)
2. a 10-formyltetrahydrofolate + GAR <=> a tetrahydrofolate + H+ + FGAR
   catalysed by: Ade8; PurN (inhibited by N10-(bromoacetyl)-5,8-dideazafolate, β-thiogardideazafolate, N10-formyl-2,4-diaminodideazafolate); GART [cytoplasm]
